MNXR180896: UDP-GlcNAc:dolichyl-phosphate N-acetylglucosaminephosphotransferase

Reaction: UDP-N-acetyl-alpha-D-glucosamine (MNXM1104529) + dolichyl phosphate (MNXM1107957) = UMP (MNXM1104823) + PP-Dol(-a1)GlcNAc (MNXM148443)
Not balanced or not checked.

The same reaction in each source database:
- ModelSEED rxn35299 (UDP-GlcNAc:dolichyl-phosphate N-acetylglucosaminephosphotransferase; R_GLCNACPT): UDP-N-acetylglucosamine + 2 H+ + Dolichyl phosphate = UMP + PP-Dol(-a1)GlcNAc
